Regulon: YjdR regulon
Species: Streptococcus mitis B6
Database: RegPrecise 3
Biological process: Multidrug resistance
Regulator family: MarR
Regulator locus tag: smi_1836
Regulog: YjdR - Streptococcaceae
Regulator type: Transcription factor
Size: 3 genes in 1 operons
Method: comparative genomics reconstruction; positions are relative to the first gene's start codon

Regulated operons:
- yjdR-yfiB-yfiC. Sites: ATAGTTCTCTAGGAAACTTT at -117 (score 6); ATAGTTCTCATGGAAACTTA at -66 (score 6.2). Genes: yjdR (smi_1836): Predicted multidrug resistance transcriptional regulator, MarR family; yfiB (smi_1835): Predicted ABC multidrug transporter, ATP-binding and permease protein; yfiC (smi_1834): Predicted ABC multidrug transporter, ATP-binding and permease protein.
